Type: chemical
Organism: Homo sapiens

Targets:
1. [this chemical] up-regulates DRD2 by chemical activation. Other

Regulator: Sumanirole maleate
Identifier: CID:9818478